Juvenile hormone III + H2O <=> (10S)-Juvenile hormone III diol
KEGG reaction R08153

[Equation]
Juvenile hormone III + H2O <=> (10S)-Juvenile hormone III diol

[Compounds]
- H2O (C00001, H2O)
- Juvenile hormone III (C09694, C16H26O3)
- (10S)-Juvenile hormone III diol (C16505, C16H28O4)

[Substrate-product pairs]
- Juvenile hormone III / (10S)-Juvenile hormone III diol (RC02031)

[Pathways]
- Insect hormone biosynthesis (map00981)

[Orthologs]
- juvenile hormone epoxide hydrolase (JHEH, K10719)

[Comment]
- juvenile hormone epoxide hydrolase
